Causal activity model. Organism: Danio rerio.

1. activity of cald1a [mutant phenotype: PMID 37262948]
   is causally upstream of or within swimming behavior [mutant phenotype: PMID 37262948]

2. activity of cald1b [genetic interaction: PMID 37262948]
   is causally upstream of or within swimming behavior [genetic interaction: PMID 37262948]
Other statements:
- cald1a
- molecular_function
- swimming behavior

Gene products: cald1a, cald1b

Model: Swimming behavior enabled by cald1a and cald1b Drer